Reaction: D Tyrosine + FAD + H2O = FADH2 + 3-(4-hydroxyphenyl)pyruvate + NH4(+)
Not balanced or not checked.
Compounds:
- D Tyrosine (MNXM1094332; biggM:tyr__D)
- FAD (MNXM1364149; chebi:57692), C27H33N9O15P2, charge 0, SMILES CC1=CC2=C(C=C1C)N(C[C@H](O)[C@H](O)[C@H](O)COP(=O)(O)OP(=O)(O)OC[C@H]1O[C@@H](N3C=NC4=C3N=CN=C4N)[C@H](O)[C@@H]1O)C1=NC(=O)NC(=O)C1=N2
- H2O (WATER; mnx:WATER), H2O, charge 0, SMILES [H]O[H]
- FADH2 (MNXM1105762; chebi:58307), C27H33N9O15P2, charge -2, SMILES CC1=CC2=C(C=C1C)N(C[C@H](O)[C@H](O)[C@H](O)COP(=O)([O-])OP(=O)([O-])OC[C@H]1O[C@@H](N3C=NC4=C3N=CN=C4N)[C@H](O)[C@@H]1O)C1=C(N2)C(=O)NC(=O)N1
- 3-(4-hydroxyphenyl)pyruvate (MNXM153; chebi:36242), C9H7O4, charge -1, SMILES O=C([O-])C(=O)CC1=CC=C(O)C=C1
- NH4(+) (MNXM729302; chebi:28938), H4N, charge 1, SMILES [H][N+]([H])([H])[H]

The same reaction in each source database:
- BiGG: 3-(4-Hydroxyphenyl)pyruvate + Flavin adenine dinucleotide reduced + Ammonium = Flavin adenine dinucleotide oxidized + H2O H2O + D Tyrosine

Names: D Amino acid dehydrogenase tyr D

Source identifiers: BiGG DAAD11
MetaNetX MNXR155461
